2-deoxy-D-ribose 1-phosphate degradation in Levilactobacillus brevis (strain ATCC 367 / BCRC 12310 / CIP 105137 / JCM 1170 / LMG 11437 / NCIMB 947 / NCTC 947) (Lactobacillus brevis)

Class: Carbohydrate degradation

Sub-pathway: D-glyceraldehyde 3-phosphate and acetaldehyde from 2-deoxy-alpha-D-ribose 1-phosphate
Step 1 of 2: Phosphopentomutase, gene deoB (LVIS_1594), UniProt Q03Q51, EC 5.4.2.7
  2-deoxy-alpha-D-ribose 1-phosphate = 2-deoxy-D-ribose 5-phosphate [RHEA:27658]
  alpha-D-ribose 1-phosphate = D-ribose 5-phosphate [RHEA:18793]
  Cofactors: Mn(2+)
  Location: Cytoplasm
  Evidence for the pathway: by sequence model
